Network Pharmacology and Experimental Verification Strategies to Illustrate the Mechanism of Jian-Pi-Yi-Shen Formula in Suppressing Epithelial–Mesenchymal Transition
Network Pharmacology and Experimental Verification Strategies to Illustrate the Mechanism of Jian-Pi-Yi-Shen Formula in Suppressing Epithelial–Mesenchymal Transition. Yuan Zhao, et al. Front Pharmacol. 2022;13:873023. PMC9152215, F4

The “chemicals-shared target genes-signal pathway "(C-T-S) network. The blue fonts represent the components of JPYSF, the red fonts represent the targets of JPYSF components and epithelial–mesenchymal transition (EMT), and the rose fonts represent the signaling pathway.

Automatic matches of the figure's words to Homo sapiens gene names (unchecked): CAT, POLL, TH, DEK, ACAN
